Imipramine (SMP0000422, PW000424)

Organism: Homo sapiens
Category: Metabolite Pathway / Drug Action

Description
Imipramine is a tricyclic antidepressant that exerts its therapeutic effects by inhibiting norepinephrine and serotonin reuptake in the brain. It does so by competing for the same binding site as norepinephrine on the sodium-dependent noradraneline transporter (SLC6A2) and by competing with serotonin for binding to the sodium-dependent serotonin transporter (SLC6A4). This increases the concentrations of both norepinephrine and serotonin in their respective synapses and reverses the state of low concentrations of both neurotransmitters found in depression. Higher concentrations of norepinephrine and serotonin have also been shown to have long-term neuromodulatory effects. Binding of these neurotransmitters to their respective receptors activate adenylate cyclase, which produces cAMP. cAMP activates protein kinase A which activates cAMP-responsive binding protein 1 (CREB-1). CREB-1 enters the nucleus and affects transcription of brain-derived neurotrophic factor (BDNF). BDNF subsequently stimulates neurogenesis, which may contribute to the long-term reversal of depression. Imipramine is metabolized in the liver mostly through N-demethylation by CYP2C19 into desipramine. Desipramine is an active metabolite and also has similar actions to imipramine on norepinephrine and serotonin reuptake.

Reactions and transport
1. Transport: Potassium [Cytoplasm] => Potassium [Extracellular Space]; transporter: Nicotinic Acetylcholine Receptor (CHRNB2, CHRNA4), Voltage Gated Potassium Channel (KCND2, KCNIP2)
2. Transport: Sodium [Extracellular Space] => Sodium [Cytoplasm]; transporter: Sodium channel (SCN10A, SCN1B), Nicotinic Acetylcholine Receptor (CHRNB2, CHRNA4)
3. Transport: Calcium [Extracellular Space] => Calcium [Cytoplasm]; transporter: L type Calcium channel (CACNA2D2, CACNB1, CACNA1A), Nicotinic Acetylcholine Receptor (CHRNB2, CHRNA4), Glutamate receptor ionotropic (GRIN3A, GRIN2A, GRIN1)
4. Transport: Norepinephrine => Norepinephrine [Extracellular Space]
5. Transport: Sodium [Extracellular Space] + Norepinephrine [Extracellular Space] => Norepinephrine + Sodium; transporter: Sodium-dependent noradrenaline transporter (SLC6A2)
6. Transport: Serotonin => Serotonin [Extracellular Space]
7. Transport: Sodium [Extracellular Space] + Serotonin [Extracellular Space] => Serotonin + Sodium; transporter: Sodium-dependent serotonin transporter (SLC6A4)
8. Transport: Sodium [Extracellular Space] + Dopamine [Extracellular Space] => Dopamine + Sodium; transporter: Sodium-dependent dopamine transporter (SLC6A3)
9. Transport: Dopamine => Dopamine [Extracellular Space]
10. Adenosine triphosphate [Neuron, Cytoplasm] + Water [Neuron, Cytoplasm] + 3 Sodium [Neuron, Cytoplasm] + 2 Potassium [Neuron, Extracellular Space] => Adenosine diphosphate [Neuron, Cytoplasm] + Phosphate [Neuron, Cytoplasm] + 3 Sodium [Neuron, Extracellular Space] + 2 Potassium [Neuron, Cytoplasm]; catalyst: Sodium/potassium ATPase (ATP1A3, ATP1A2, FXYD2, ATP1B3, ATP1A4, ATP1B2, ATP1B1, ATP1A1) in Cell Membrane; EC 3.6.3.9
11. NADH + Oxygen + Imipramine => Water + Formaldehyde + NAD + Desipramine; catalyst: Cytochrome P450 1A2 (CYP1A2), Cytochrome P450 2C19 (CYP2C19), Cytochrome P450 3A4 (CYP3A4); in Endoplasmic Reticulum Membrane
12. Transport: Desipramine [Cytosol] => Desipramine [Extracellular Space]
13. Oxygen + Imipramine + NADPH + Hydrogen Ion => Water + 2-hydroxyimipramine + NADP; catalyst: Cytochrome P450 2D6 (CYP2D6); EC 1.14.14.1; in Endoplasmic Reticulum Membrane
14. 2-hydroxyimipramine => 2-Hydroxy-imipramine glucuronide
15. Pro-opiomelanocortin (POMC) => Beta-endorphin (POMC); catalyst: Neuroendocrine convertase 2 (PCSK2); EC 3.4.21.94
16. Transport: Beta-endorphin (POMC) => Beta-endorphin (POMC) [Extracellular Space]

Regulation
Activation (+): Norepinephrine activation of Alpha-1A adrenergic receptor; Alpha-1A adrenergic receptor (ADRA1A) [Cell Membrane]; Norepinephrine [Extracellular Space]
Activation (+): Dopamine activation of dopamine receptor; Dopamine [Extracellular Space]; D(1A) dopamine receptor (DRD1) [Cell Membrane]
Activation (+): Beta-Endorphin activation of Mu-Type Receptor; Beta-endorphin (POMC) [Extracellular Space]; Mu-type opioid receptor (OPRM1) [Cell Membrane]
Activation (+): Serotonin activate of 5-hydroxytryptamine receptor 1A; 5-hydroxytryptamine receptor 1A (HTR1A) [Cell Membrane]; Serotonin [Extracellular Space]
Inhibition (-): Desipramine inhibition of Sodium-dependent noradrenaline transporter; Desipramine; Sodium-dependent noradrenaline transporter (SLC6A2) [Cell Membrane]
Inhibition (-): Desipramine inhibition of Sodium-dependent serotonin transporter; Desipramine; Sodium-dependent serotonin transporter (SLC6A4) [Cell Membrane]

Linked pathways
Beta-Endorphin activation of Mu-Type Receptor; Serotonin activate of 5-hydroxytryptamine receptor 1A; Norepinephrine activation of Alpha-1A adrenergic receptor; Dopamine activation of dopamine receptor; Desipramine inhibition of Sodium-dependent noradrenaline transporter; Desipramine inhibition of Sodium-dependent serotonin transporter; Desipramine Pathway (SMP0000626)

Proteins
Glutamate [NMDA] receptor subunit 3A (GRIN3A, Q8TCU5); Sodium channel subunit beta-1 (SCN1B, Q07699); Sodium channel protein type 10 subunit alpha (SCN10A, Q9Y5Y9); Sodium-dependent noradrenaline transporter (SLC6A2, P23975); Sodium-dependent serotonin transporter (SLC6A4, P31645); Voltage-dependent calcium channel subunit alpha-2/delta-2 (CACNA2D2, Q9NY47); Sodium-dependent dopamine transporter (SLC6A3, Q01959); Voltage-dependent P/Q-type calcium channel subunit alpha-1A (CACNA1A, O00555); Glutamate [NMDA] receptor subunit zeta-1 (GRIN1, Q05586); 5-hydroxytryptamine receptor 1A (HTR1A, P08908); Voltage-dependent L-type calcium channel subunit beta-1 (CACNB1, Q02641); Kv channel-interacting protein 2 (KCNIP2, Q9NS61); Glutamate [NMDA] receptor subunit epsilon-1 (GRIN2A, Q12879); Potassium voltage-gated channel subfamily D member 2 (KCND2, Q9NZV8); Sodium/potassium-transporting ATPase subunit alpha-2 (ATP1A2, P50993); Sodium/potassium-transporting ATPase subunit alpha-3 (ATP1A3, P13637); Cytochrome P450 2D6 (CYP2D6, P10635); Cytochrome P450 1A2 (CYP1A2, P05177); Alpha-1A adrenergic receptor (ADRA1A, P35348); Cytochrome P450 3A4 (CYP3A4, P08684); ATPase, (Na+)/K+ transporting, beta 4 polypeptide (B7ZKV8); Beta-endorphin (POMC, P01203); Cytochrome P450 2C19 (CYP2C19, P33261); Sodium/potassium-transporting ATPase subunit gamma (FXYD2, P54710); Sodium/potassium-transporting ATPase subunit beta-3 (ATP1B3, P54709); Neuroendocrine convertase 2 (PCSK2, P16519); Neuronal acetylcholine receptor subunit alpha-4 (CHRNA4, P43681); Pro-opiomelanocortin (POMC, P01189); D(1A) dopamine receptor (DRD1, P21728); Neuronal acetylcholine receptor subunit beta-2 (CHRNB2, P17787); Sodium/potassium-transporting ATPase subunit beta-1 (ATP1B1, P05026); Sodium/potassium-transporting ATPase subunit beta-2 (ATP1B2, P14415); Sodium/potassium-transporting ATPase subunit alpha-4 (ATP1A4, Q13733); Sodium/potassium-transporting ATPase subunit alpha-1 (ATP1A1, P05023); Mu-type opioid receptor (OPRM1, P35372)

Metabolites
2-Hydroxy-imipramine glucuronide; 2-hydroxyimipramine; Adenosine diphosphate; Adenosine triphosphate; Calcium; Desipramine; Dopamine; Formaldehyde; Hydrogen Ion; Imipramine; NAD; NADH; NADP; NADPH; Norepinephrine; Oxygen; Phosphate; Potassium; Serotonin; Sodium; Water

References
PMID 15600376, PMID 2008212, PMID 7488042, PMID 9655936, PMID 8452685, PMID 7681602, PMID 7684072, PMID 2574001, PMID 15768052, PMID 21289075, PMID 11950794, PMID 9732415, PMID 10022751, PMID 2575218, PMID 3755823, PMID 3462722, PMID 11181494, PMID 3460094, PMID 3267210, PMID 11176968, PMID 10049321